EC 1.14.13.241: 5-pyridoxate monooxygenase

Other names: 5-pyridoxate dioxygenase; 5-pyridoxate oxidase
Class: Oxidoreductases (EC 1.-.-.-) > Acting on paired donors, with incorporation or reduction of molecular oxygen. The oxygen incorporated need not be derived from O2 (EC 1.14.-.-) > With NADH or NADPH as one donor, and incorporation of one atom of oxygen (EC 1.14.13.-)
Reaction catalysed:
- 5-pyridoxate + NADPH + O2 = 2-(acetamidomethylene)-3-(hydroxymethyl)succinate + NADP(+)
Rhea reactions: 5-pyridoxate + NADPH + O2 = 2-(acetamidomethylene)-3-(hydroxymethyl)succinate + NADP(+) (RHEA:11152)
Comments:
- The enzyme, characterized from the bacterium Arthrobacter sp Cr-7, participates in the degradation of pyridoxine (vitamin B6).
- Although the enzyme was initially thought to be a dioxygenase, oxygen-tracer experiments have suggested that it is a monooxygnase, incorporating only one oxygen atom from molecular oxygen into the product.
- The second oxygen atom originates from a water molecule, which is regenerated during the reaction and thus does not show up in the reaction equation.
- Formerly EC 1.14.12.5.
